bmp2a (ZFIN:ZDB-GENE-980526-388)
GO-CAM causal activity model. Organism: Danio rerio.

Annotated activities:
- bmp2a acts causally upstream of or within positive regulation of BMP signaling pathway [direct assay: PMID 26341094]